succinoglycan biosynthesis in an organism that the file does not name
Subsystem of OptFlux repository model iCyc792, a genome-scale metabolic model of an organism that the file does not name. It holds 1 reaction and 3 genes.
The model file names no subsystems; reactions are grouped by the subsystem or pathway that their identifiers have in BiGG, VMH, KEGG or MetaCyc, so a group may be only a fragment of its pathway.

1. UDP galactose:undecaprenyl-phosphate galactose phosphotransferase, EC 2.7.8.6
   UDP-galactose + Undecaprenylphosphate ⇌ UMP + alpha-D-Galactosyl-diphosphoundecaprenol  (cytosol)
   Genes: PCC7424_2078 or PCC7424_3394 or PCC7424_4578

Genes: PCC7424_2078, PCC7424_3394, PCC7424_4578